Causal activity model. Organism: Mus musculus.

1. activity of Slitrk1 [PMID 36085162]
   occurs in: prefrontal cortex [PMID 36085162]
   is causally upstream of or within neuron projection development [PMID 36085162]
2. activity of Slitrk1 [PMID 36085162]
   is causally upstream of or within noradrenergic neuron differentiation [PMID 36085162]
3. activity of Slitrk1 [PMID 36085162]
   is causally upstream of or within vocalization behavior [PMID 36085162]
4. activity of Slitrk1 [PMID 36085162]
   is causally upstream of or within gene expression [PMID 36085162]
5. activity of Slitrk1 [PMID 36085162]
   is causally upstream of or within norepinephrine metabolic process [PMID 36085162]
6. activity of Slitrk1 [PMID 36085162]
   is causally upstream of or within endocytosis [PMID 36085162]
7. protein binding, enabled by Slitrk1 [PMID 36085162]
8. protein binding, enabled by L1cam [PMID 36085162]
9. protein binding, enabled by Nfasc [PMID 36085162]
Other statements:
- Slitrk1 (located in varicosity) [PMID 36085162]

Gene products: L1cam, Nfasc, Slitrk1

Model: Slitrk1, L1cam, Nfasc mouse PMID:36085162